Class: catalytic receptor

Ligands:
- Approved drug: famitinib (inhibitor, inhibition; pIC50 8.4; human; PMID 21028894)
- Approved drug: flumbatinib (inhibitor, inhibition; pIC50 6.5; human; PMID 20703259)
- Approved drug: nintedanib (inhibitor, inhibition; pIC50 7.2; human; PMID 18559524)
- Approved drug: pazopanib (inhibitor, inhibition; pIC50 7.1; human; PMID 18620382)
- Approved drug: quizartinib (inhibitor, inhibition; pKd 8.1; human; PMID 19754199)
- Approved drug: sorafenib (inhibitor, inhibition; pIC50 7.2; mouse; PMID 15466206)
- Approved drug: sorafenib (inhibitor, inhibition; pIC50 7.2; human; PMID 21613405)
- Approved drug: sunitinib (inhibitor, inhibition; pIC50 8.2; human; PMID 23279183)
- Approved drug: sunitinib (inhibitor, inhibition; pKi 8.1; human; PMID 12538485)
- AC710 (inhibitor, inhibition; pKd 9.0; human; PMID 24900421)
- AGL 2043 (inhibitor, inhibition; pIC50 7.1; human; PMID 12670652)
- BPR1R024 (inhibitor, inhibition; pIC50 7.5; human; PMID 34606263)
- CHMFL-KIT-64 (inhibitor, inhibition; pIC50 7.0; human; PMID 31250638)
- CP-673451 (inhibitor, inhibition, selective; pIC50 9.0; human; PMID 15705896)
- Flt-3 inhibitor II (inhibitor, inhibition; pIC50 6.8; human; PMID 16722630)
- GTP-14564 (inhibitor, inhibition; pIC50 6.0; human; PMID 12815052)
- IACS-9439 (inhibitor, inhibition; pKd 6.3; human; PMID 32787110)
- KBP-7018 (inhibitor, inhibition; pIC50 7.6; human; PMID 29152045)
- Ki-20227 (inhibitor, inhibition; pIC50 6.7; human; PMID 17121910)
- MK-2461 (inhibitor, inhibition; pIC50 7.7; human; PMID 20145145)
- PD166285 (inhibitor, inhibition; pKi 7.0; human; PMID 9400019)
- PDGF RTK inhibitor (inhibitor, inhibition; pIC50 7.9; human; PMID 16570914)
- PDGF receptor tyrosine kinase inhibitor III (inhibitor, inhibition; pIC50 7.1; human; PMID 14584942)
- PDGF receptor tyrosine kinase inhibitor IV (inhibitor, inhibition; pIC50 8.4; human; PMID 16366598)
- SU-14813 (inhibitor, inhibition; pIC50 8.4; human; PMID 16891463)
- SU11652 (inhibitor, inhibition; pIC50 8.5; human; PMID 12646019)
- SU5402 (inhibitor, inhibition; pIC50 6.3; human; PMID 10602697)
- TAK-632 (inhibitor, inhibition; pIC50 6.9; human; PMID 23906342)
- cediranib (inhibitor, inhibition; pIC50 8.3; human; PMID 15899831)
- compound 5e [PMID: 28580438] (inhibitor, inhibition; pKd 7.6; human; PMID 28580438)
- compound 8h [PMID: 22765894] (inhibitor, inhibition; pIC50 8.9; human; PMID 22765894)
- compound 8i [PMID: 22765894] (inhibitor, inhibition; pIC50 8.8; human; PMID 21613405)
- crenolanib (inhibitor, inhibition; pKd 8.5; human; PMID 22745105)
- dovitinib (inhibitor, inhibition; pIC50 7.6-8.3; human; PMID 19113866, 15598814)
- henatinib (inhibitor, inhibition; pIC50 8.0; human; PMID 21028894)
- ibcasertib (inhibitor, inhibition; pIC50 7.0; human; PMID 28004478)
- ilorasertib (inhibitor, inhibition; pIC50 7.9; human; PMID 22935731)
- linifanib (inhibitor, inhibition, non-selective; pIC50 7.2; human; PMID 16648571)
- lucitanib (inhibitor, inhibition; pIC50 8.1; human; PMID 22304225)
- masitinib (inhibitor, inhibition; pIC50 6.1; human; PMID 19789626)
- naporafenib (inhibitor, inhibition; pKd 7.8; human; PMID 31059256)
- orantinib (inhibitor, inhibition; pIC50 7.3; human; PMID 19110422)
- salvianolic acid B (inhibitor, binding; pKd 5.2; human; PMID 37451016)
- semaxanib (inhibitor, inhibition; pIC50 6.2; human; PMID 10882357)
- seralutinib (inhibitor, inhibition; human)
- sotuletinib (inhibitor, inhibition; pIC50 5.2; human; PMID 24498562)
- tafetinib (inhibitor, inhibition, non-selective; pIC50 7.8; human; PMID 21638122)
- tandutinib (inhibitor, inhibition; pIC50 6.7; human; PMID 12124172)
- vatalanib (inhibitor, inhibition; pIC50 6.2; human; PMID 10882357)
- velzatinib (inhibitor, inhibition; pIC50 8.6; human; PMID 36728508)
- zoligratinib (inhibitor, inhibition; pIC50 6.2; human; PMID 25169980)

Target: platelet derived growth factor receptor beta
Family: Type III RTKs: PDGFR, CSFR, Kit, FLT3 receptor family
Genes: human PDGFRB; mouse Pdgfrb; rat Pdgfrb